ACOT12 (Homo sapiens): relations recorded in HumanCyc
These relations were computed from reaction records, so a cited paper may support only one of the underlying steps.

ACOT12 catalyses a step that follows the step catalysed by ABHD14B [PMID 31478652]; ACAA1 [PMID 6766863, 11330072]; ACAA2 [PMID 18371312]; ACAT1 [PMID 5725512, 17371050]; ACAT2 [PMID 238571, 2901103, 6109001, 10843999, 14086739, 15733928 and 2 more]; ACLY [PMID 2295639, 6109001, 16951743, 16951744, 22718913]; ALDH1B1; ALDH3A1 [PMID 238571, 2901103, 6884990, 10843999, 12810727, 14086739]; ALDH3B1 [PMID 238571, 2901103, 6884990, 10843999, 12810727, 14086739]; ALDH3B2 [PMID 238571, 2901103, 6884990, 10843999, 12810727, 14086739]; ALDH6A1 [PMID 1527093]; HADHB; HMGCL [PMID 8027038]; HMGCLL1 [PMID 22865860]; MLYCD [PMID 6109001, 10455107, 16951743, 16951744]; SCP2 [PMID 10706581].
ACOT12 catalyses a step that precedes the step catalysed by AACS [PMID 238571, 2901103, 6109001, 7061490, 10843999, 11696000 and 18 more]; ABHD14B [PMID 31478652]; ACAA1 [PMID 6766863, 11330072]; ACAA2 [PMID 18371312]; ACAT1 [PMID 5725512]; ACAT2 [PMID 238571, 2901103, 10843999, 14086739]; ACLY [PMID 1371749, 2295639, 6109001, 11696000, 15638818, 16423998 and 19 more]; ACSBG1 [PMID 10954726, 11696000, 12975357, 15638818, 16371355, 16423998 and 10 more]; ACSBG2 [PMID 6109001, 10954726, 11696000, 12975357, 15638818, 16371355 and 15 more]; ACSF3 [PMID 21846720]; ACSL1 [PMID 238571, 1531127, 2901103, 6109001, 10548543, 10843999 and 19 more]; ACSL3 [PMID 238571, 1531127, 2901103, 6109001, 10548543, 10843999 and 23 more]; ACSL6 [PMID 10548543, 11696000, 15638818, 15655248, 16423998, 16934754 and 11 more]; ACSM1 [PMID 10434065, 11470804]; ACSM3; ACSM4; ACSM5; ACSM6; ACSS1; ACSS2 [PMID 6109001, 10843999, 11696000, 12623130, 15638818, 16423998 and 12 more]; ACSS3; ALDH6A1 [PMID 10947204]; BCKDHA [PMID 2365818, 3718468, 9621512]; BCKDHB [PMID 2365818, 3718468, 9621512]; CPT1A [PMID 44, 3955080, 6109001, 7551818, 7977144, 8214594 and 32 more].
ACOT12 catalyses a step that precedes the step catalysed by CPT1B [PMID 44, 3955080, 6109001, 7551818, 7977144, 8214594 and 32 more]; CPT1C [PMID 44, 3955080, 6109001, 7551818, 7977144, 8214594 and 31 more]; CPT2 [PMID 44, 1528846, 3955080, 6109001, 7551818, 7977144 and 32 more]; DBT [PMID 2365818, 3718468, 9621512]; DHTKD1 [PMID 23141293]; DLD [PMID 2365818, 3718468, 9621512]; HADHB [PMID 7639525]; SCP2 [PMID 10706581]; SLC27A2 [PMID 238571, 2901103, 6109001, 10198260, 10479480, 10749848 and 25 more]; SLC27A4 [PMID 9, 2009, 6109001, 10518211, 12856180, 15653672 and 7 more]; SLC27A5 [PMID 6109001, 10479480, 10749848, 11696000, 11980911, 15638818 and 17 more].
ACOT12 controls consumption of acetyl-CoA(4-) [PMID 6109001, 16951743, 16951744].
ACOT12 controls production of acetate [PMID 6109001, 16951743, 16951744]; coenzyme A(4-) [PMID 6109001, 11696000, 15638818, 16423998, 16934754, 16940157 and 10 more].